Reaction: ATP + 6-Aminofructose 6-phosphate <-> ADP + 6-Aminofructose 1,6-bisphosphate (SABIO-RK)